Pathway: L-isoleucine biosynthesis
Organism: Methanococcus maripaludis (strain C6 / ATCC BAA-1332)

Class: Amino-acid biosynthesis

Sub-pathway: L-isoleucine from 2-oxobutanoate
Step 2 of 4: Ketol-acid reductoisomerase (NADP(+)), gene ilvC (MmarC6_0233), UniProt A9A7D0, EC 1.1.1.86
  (2R)-2,3-dihydroxy-3-methylbutanoate + NADP(+) = (2S)-2-acetolactate + NADPH + H(+) [RHEA:22068]
  (2R,3R)-2,3-dihydroxy-3-methylpentanoate + NADP(+) = (S)-2-ethyl-2-hydroxy-3-oxobutanoate + NADPH + H(+) [RHEA:13493]
  Cofactors: Mg(2+)
  Evidence for the pathway: by sequence model
Step 3 of 4: Dihydroxy-acid dehydratase, gene ilvD (MmarC6_0633), UniProt A9A6N6, EC 4.2.1.9
  (2R)-2,3-dihydroxy-3-methylbutanoate => 3-methyl-2-oxobutanoate + H2O [RHEA:24809]
  (2R,3R)-2,3-dihydroxy-3-methylpentanoate => (S)-3-methyl-2-oxopentanoate + H2O [RHEA:27694]
  Cofactors: [2Fe-2S] cluster, Mg(2+)
  Function: Functions in the biosynthesis of branched-chain amino acids. Catalyzes the dehydration of (2R,3R)-2,3-dihydroxy-3-methylpentanoate (2,3-dihydroxy-3-methylvalerate) into 2-oxo-3-methylpentanoate (2-oxo-3-methylvalerate) and of (2R)-2,3-dihydroxy-3-methylbutanoate (2,3-dihydroxyisovalerate) into 2-oxo-3-methylbutanoate (2-oxoisovalerate), the penultimate precursor to L-isoleucine and L-valine, respectively.
  Evidence for the pathway: by sequence model
